L-threonine biosynthesis in Halorubrum lacusprofundi (strain ATCC 49239 / DSM 5036 / JCM 8891 / ACAM 34)

Class: Amino-acid biosynthesis

Sub-pathway: L-threonine from L-aspartate
Step 4 of 5: Homoserine kinase, gene thrB (Hlac_2302), UniProt B9LS04, EC 2.7.1.39
  L-homoserine + ATP = O-phospho-L-homoserine + ADP + H(+) [RHEA:13985]
  Location: Cytoplasm
  Function: Catalyzes the ATP-dependent phosphorylation of L-homoserine to L-homoserine phosphate.
  Evidence for the pathway: by sequence model
